Malonyl-CoA biosynthesis in Yersinia pestis

Class: Lipid metabolism

Sub-pathway: malonyl-CoA from acetyl-CoA
Step 1 of 1: Acetyl-coenzyme A carboxylase carboxyl transferase subunit alpha, gene accA (YPO1060), UniProt Q8ZH52, EC 2.1.3.15
  N(6)-carboxybiotinyl-L-lysyl-[protein] + acetyl-CoA = N(6)-biotinyl-L-lysyl-[protein] + malonyl-CoA [RHEA:54728]
  Location: Cytoplasm
  Evidence for the pathway: by sequence model
Step 1 of 1: Acetyl-coenzyme A carboxylase carboxyl transferase subunit beta, gene accD (YPO2768), UniProt Q0WDC3, EC 2.1.3.15
  N(6)-carboxybiotinyl-L-lysyl-[protein] + acetyl-CoA = N(6)-biotinyl-L-lysyl-[protein] + malonyl-CoA [RHEA:54728]
  Cofactors: Zn(2+)
  Location: Cytoplasm
  Evidence for the pathway: by sequence model
